A compound

## Properties
- Formula: C10H16N3O7P(C5H8O5PR)n(C5H8O5PR)n

## Reactions
- S-Adenosyl-L-methionine + DNA <=> S-Adenosyl-L-homocysteine + this compound (R00380, EC 2.1.1.37)
- S-Adenosyl-L-methionine + DNA cytosine <=> S-Adenosyl-L-homocysteine + this compound (R04858, EC 2.1.1.37)
- this compound + 2-Oxoglutarate + Oxygen <=> 5-Hydroxymethylcytosine in DNA + Succinate + CO2 (R11030, EC 1.14.11.80, 1.14.11.-)

Name of this compound: 5-Methylcytosine in DNA
KEGG compound C02967
Also called: DNA 5-methylcytosine; DNA containing 5-methylcytosine

## Comment
- Generic compound in reaction hierarchy

## Cross-references
- PubChem: 5881
